Curated chemical-gene interactions, Comparative Toxicogenomics Database
Organism: Rattus norvegicus

Effects on cell and tissue processes:
- 9-phenanthrol inhibits the reaction [the compound results in increased channel activity], in Parenchymal Tissue, Arterioles, Muscle, Smooth (PMID 25099756)
- the compound results in increased channel activity, in Parenchymal Tissue, Arterioles, Muscle, Smooth (PMID 25099756)
- 9-phenanthrol inhibits the reaction [the compound results in increased membrane depolarization], in Parenchymal Tissue, Arterioles, Muscle, Smooth (PMID 25099756)
- the compound results in increased membrane depolarization, in Parenchymal Tissue, Arterioles, Muscle, Smooth (PMID 25099756)

Compound: uridine-5'-O-(3-thiotriphosphate) (MeSH C099105)
